MNXR172303: 2'-5' oligoadenylate synthase

Reaction: pppA2'p5'A2'p5'A (MNXM1099753) + 2 diphosphate (MNXM11) = 3 ATP (MNXM3)
Not balanced or not checked.
Compounds:
- pppA2'p5'A2'p5'A (MNXM1099753; sabiorkM:30246)
- diphosphate (MNXM11; chebi:33019), HO7P2, charge -3, SMILES [H]OP(=O)([O-])OP(=O)([O-])[O-]
- ATP (MNXM3; chebi:30616), C10H12N5O13P3, charge -4, SMILES NC1=NC=NC2=C1N=CN2[C@@H]1O[C@H](COP(=O)([O-])OP(=O)([O-])OP(=O)([O-])[O-])[C@@H](O)[C@H]1O
EC numbers: 2.7.7.84 (2'-5' oligoadenylate synthase)

The same reaction in each source database:
- SABIO-RK 14439: 3 ATP = 2 Diphosphate + pppA2'p5'A2'p5'A
